MNXR148176: 1,2-Diacyl-3-beta-D-galactosyl-sn-glycerol acylhydrolase

Reaction: 3-beta-D-galactosyl-sn-glycerol (MNXM1105770) + 2 Carboxylic acid (MNXM739620) = MGDG (MNXM741363) + 2 H2O (WATER)
Not balanced or not checked.
Compounds:
- 3-beta-D-galactosyl-sn-glycerol (MNXM1105770; chebi:15754), C9H18O8, charge 0, SMILES OC[C@@H](O)CO[C@@H]1O[C@H](CO)[C@H](O)[C@H](O)[C@H]1O
- Carboxylic acid (MNXM739620; seedM:cpd00049), CHO2*, charge 0, SMILES [*]C(=O)O[H]
- MGDG (MNXM741363; seedM:cpd12371), C11H16O10*2, charge 0, SMILES [*]C(=O)OC[C@H](CO[C@@H]1O[C@H](CO)[C@H](O)[C@H](O)[C@H]1O)OC([*])=O
- H2O (WATER; mnx:WATER), H2O, charge 0, SMILES [H]O[H]
EC numbers: 3.1.1.26 (galactolipase)

The same reaction in each source database:
- ModelSEED rxn06387 (1,2-Diacyl-3-beta-D-galactosyl-sn-glycerol acylhydrolase; R03467): 2 H2O + MGDG = 2 Carboxylic acid + 2 H+ + Galactosylglycerol
